MNXR143078: Thioglycolate exchange

Reaction: thioglycolate (MNXM3370) [side 1] = thioglycolate (MNXM3370) [side 2]
Mass and charge balanced. Transport between compartments.
Compounds:
- thioglycolate (MNXM3370; chebi:30066), C2H3O2S, charge -1, SMILES O=C([O-])CS

The same reaction in each source database:
- BiGG EX_thiog_e (Thioglycolate exchange): Thioglycolate C2H3O2S [model boundary] = Thioglycolate C2H3O2S [extracellular]
